EC 3.1.3.8: 3-phytase (BRENDA) (part 4 of 16)
Reaction: myo-inositol hexakisphosphate + H2O = 1D-myo-inositol 1,2,4,5,6-pentakisphosphate + phosphate

Vohra, A.; Satyanarayana, T. Phytases: microbial sources, production, purification, and potential biotechnological applications (2003), Crit. Rev. Biotechnol., 23, 29-60.
Organisms: Aspergillus amstelodami, Aspergillus candidus, Aspergillus carbonarius, Aspergillus carneus, Aspergillus chevalieri, Aspergillus flavus, Aspergillus pseudoglaucus, Aspergillus syndowi, Aspergillus versicolor, Aspergillus wentii, Bacillus amyloliquefaciens, Bacillus sp. (in: Bacteria), Bacillus sp. (in: Bacteria) DS1, Bacillus subtilis, Blastobotrys adeninivorans, Botrytis cinerea, Candida tropicalis, Clavispora lusitaniae, Cyberlindnera rhodanensis, Enterobacter sp., Escherichia coli, Geotrichum candidum, Hanseniaspora valbyensis, Klebsiella aerogenes, Kluyveromyces lactis, Lachancea kluyveri, Lachancea thermotolerans, Lactobacillus amylovorus, Metschnikowia pulcherrima, Mitsuokella multacida, Mucor piriformis, Mucor racemosus, Neurospora sp., Penicillium caseoicolum, Penicillium sp., Pseudomonas sp., Rhizopus arrhizus, Rhizopus microsporus var. oligosporus, Rhizopus stolonifer, Scheffersomyces spartinae, Schwanniomyces castellii, Schwanniomyces occidentalis, Schwanniomyces yamadae, Selenomonas ruminantium, Thermomyces lanuginosus, Torulaspora delbrueckii, Torulaspora globosa, Torulaspora pretoriensis, Wickerhamomyces anomalus, [Candida] intermedia, Aspergillus awamori, Aspergillus fumigatus, Aspergillus nidulans, Aspergillus niger, Aspergillus niger SK57, Aspergillus terreus, Aspergillus terreus CBS, Klebsiella oxytoca, Thermomyces dupontii, Thermothelomyces heterothallicus
Localisation: cell bound [Escherichia coli, Klebsiella aerogenes, Pseudomonas sp., Selenomonas ruminantium, Klebsiella oxytoca, Mitsuokella multacida, Lachancea kluyveri]; extracellular [Bacillus subtilis, Aspergillus nidulans, Rhizopus arrhizus, Bacillus sp. (in: Bacteria), Bacillus amyloliquefaciens, Aspergillus amstelodami, Aspergillus flavus, Schwanniomyces occidentalis, Enterobacter sp., Aspergillus candidus, Penicillium sp., Metschnikowia pulcherrima, Thermomyces lanuginosus, Kluyveromyces lactis, Botrytis cinerea, Aspergillus carbonarius, Thermothelomyces heterothallicus, Aspergillus versicolor, Aspergillus carneus, Rhizopus microsporus var. oligosporus, Schwanniomyces castellii, Rhizopus stolonifer, Geotrichum candidum, Aspergillus pseudoglaucus, Aspergillus wentii, Torulaspora delbrueckii, Mucor racemosus, Torulaspora globosa, Lactobacillus amylovorus, Aspergillus niger, Aspergillus terreus, Clavispora lusitaniae, Hanseniaspora valbyensis, Aspergillus chevalieri, Aspergillus syndowi, Mucor piriformis, Thermomyces dupontii, Schwanniomyces yamadae, Torulaspora pretoriensis]
Subunits: x * 36500, SDS-PAGE [Bacillus subtilis]; monomer (1 * 44000, SDS-PAGE) [Bacillus sp. (in: Bacteria)]; monomer (1 * 42000) [Escherichia coli]
Molecular weight: 36500 Da (x * 36500, SDS-PAGE) [Bacillus subtilis]; 40000 Da (gel filtration) [Bacillus sp. (in: Bacteria)]; 42000 Da [Escherichia coli]; 44000 Da (1 * 44000, SDS-PAGE) [Bacillus sp. (in: Bacteria)]; 46000 Da [Selenomonas ruminantium]; 60000-81000 Da [Penicillium caseoicolum]; 64000 Da [Wickerhamomyces anomalus]; 85000-100000 Da (strain NRRL 3135) [Aspergillus niger]; 100000 Da (strain 92) [Aspergillus niger]; 214000 Da [Aspergillus terreus]; 490000 Da [Schwanniomyces occidentalis, Schwanniomyces castellii]; 700000 Da [Klebsiella aerogenes]
pH optimum: 2.2 (strain NRRL 3135, an a second optimum at pH 5.0-5.5) [Aspergillus niger]; 3 [Penicillium caseoicolum]; 4 [Wickerhamomyces anomalus, Clavispora lusitaniae]; 4-5 [Klebsiella aerogenes, Schwanniomyces occidentalis, Hanseniaspora valbyensis, Lachancea thermotolerans]; 4-4.5 [Cyberlindnera rhodanensis]; 4-5.5 [Scheffersomyces spartinae]; 4.4 [Lactobacillus amylovorus]; 4.5 [Escherichia coli, Candida tropicalis, Rhizopus microsporus var. oligosporus, Blastobotrys adeninivorans, [Candida] intermedia, Aspergillus terreus]; 4.5-5.2 [Klebsiella aerogenes]; 4.7 [Aspergillus carbonarius]; 5 (strain 92) [Aspergillus niger]; 5-5.5 (strain NRRL 3135, an a second optimum at pH 2.2) [Aspergillus niger]; 5-6 [Neurospora sp., Klebsiella oxytoca]; 5.5 [Pseudomonas sp.]; 5.6 [Aspergillus carneus]; 7-7.5 [Enterobacter sp.]; 7 [Bacillus subtilis, Bacillus sp. (in: Bacteria)]
pH range: 4-5.5 [Selenomonas ruminantium]
Temperature optimum: 25 °C [Klebsiella aerogenes]; 40 °C [Pseudomonas sp., Aspergillus carneus]; 45 °C [Lactobacillus amylovorus, Penicillium caseoicolum]; 50 °C [Enterobacter sp.]; 50-55 °C [Selenomonas ruminantium]; 53 °C [Aspergillus carbonarius]; 55 °C [Bacillus subtilis, Escherichia coli, Klebsiella oxytoca, Rhizopus microsporus var. oligosporus]; 55 °C (strain 92) [Aspergillus niger]; 58 °C (strain NRRL 3135) [Aspergillus niger]; 60 °C [Klebsiella aerogenes, Neurospora sp., Wickerhamomyces anomalus, Hanseniaspora valbyensis]; 60-65 °C [Lachancea thermotolerans]; 65 °C [Candida tropicalis, [Candida] intermedia]; 70 °C [Bacillus sp. (in: Bacteria), Aspergillus terreus, Clavispora lusitaniae]; 70-75 °C [Cyberlindnera rhodanensis]; 75-80 °C [Schwanniomyces occidentalis, Blastobotrys adeninivorans, Scheffersomyces spartinae]
Application: agriculture (about two-third of phosphorus of feedstuffs of plant origin is present as phytic acid in form of phytate. Under most dietary conditions, phytate phosphate is unavailable to poultry. Addition of phytase to feed can fully replace phosphorus supplementation. Phytase can increase the use of low-cost plant meals in the aquaculture industry and maintains acceptable phosphorus levels in the water) [Bacillus subtilis, Escherichia coli, Klebsiella aerogenes, Pseudomonas sp., Rhizopus arrhizus, Bacillus sp. (in: Bacteria), Bacillus amyloliquefaciens, Selenomonas ruminantium, Candida tropicalis, Neurospora sp., Aspergillus amstelodami, Aspergillus flavus, Schwanniomyces occidentalis, Enterobacter sp., Aspergillus candidus, Penicillium sp., Wickerhamomyces anomalus, Metschnikowia pulcherrima, Thermomyces lanuginosus, Kluyveromyces lactis, Botrytis cinerea, Aspergillus carbonarius, Thermothelomyces heterothallicus, Klebsiella oxytoca, Aspergillus versicolor, Aspergillus carneus, Rhizopus microsporus var. oligosporus, Schwanniomyces castellii, Rhizopus stolonifer, Blastobotrys adeninivorans, Geotrichum candidum, Aspergillus pseudoglaucus, [Candida] intermedia, Mitsuokella multacida, Aspergillus wentii, Torulaspora delbrueckii, Mucor racemosus, Torulaspora globosa, Lactobacillus amylovorus, Aspergillus niger, Aspergillus terreus, Penicillium caseoicolum, Clavispora lusitaniae, Hanseniaspora valbyensis, Lachancea thermotolerans, Cyberlindnera rhodanensis, Scheffersomyces spartinae, Aspergillus chevalieri, Aspergillus syndowi, Mucor piriformis, Thermomyces dupontii, Schwanniomyces yamadae, Torulaspora pretoriensis, Lachancea kluyveri, Aspergillus nidulans, Aspergillus fumigatus]; synthesis (preparation of myo-inositol phosphates as tools for metabolic investigation, enzyme stabilizers, as enzyme inhibitors and therefore potential drugs) [Bacillus subtilis, Escherichia coli, Klebsiella aerogenes, Pseudomonas sp., Rhizopus arrhizus, Bacillus sp. (in: Bacteria), Bacillus amyloliquefaciens, Selenomonas ruminantium, Candida tropicalis, Neurospora sp., Aspergillus amstelodami, Aspergillus flavus, Schwanniomyces occidentalis, Enterobacter sp., Aspergillus candidus, Penicillium sp., Wickerhamomyces anomalus, Metschnikowia pulcherrima, Thermomyces lanuginosus, Kluyveromyces lactis, Botrytis cinerea, Aspergillus carbonarius, Thermothelomyces heterothallicus, Klebsiella oxytoca, Aspergillus versicolor, Aspergillus carneus, Rhizopus microsporus var. oligosporus, Schwanniomyces castellii, Rhizopus stolonifer, Blastobotrys adeninivorans, Geotrichum candidum, Aspergillus pseudoglaucus, [Candida] intermedia, Mitsuokella multacida, Aspergillus wentii, Torulaspora delbrueckii, Mucor racemosus, Torulaspora globosa, Lactobacillus amylovorus, Aspergillus niger, Aspergillus terreus, Penicillium caseoicolum, Clavispora lusitaniae, Hanseniaspora valbyensis, Lachancea thermotolerans, Cyberlindnera rhodanensis, Scheffersomyces spartinae, Aspergillus chevalieri, Aspergillus syndowi, Mucor piriformis, Thermomyces dupontii, Schwanniomyces yamadae, Torulaspora pretoriensis, Lachancea kluyveri, Aspergillus nidulans, Aspergillus fumigatus]

Cho, J.S.; Lee, C.W.; Kang, S.H.; Lee, J.C.; Bok, J.D.; Moon, Y.S.; Lee, H.G.; Kim, S.C.; Choi, Y.J. Purification and characterization of a phytase from Pseudomonas syringae MOK1 (2003), Curr. Microbiol., 47, 290-294.
Organisms: Pseudomonas syringae, Pseudomonas syringae MOK1
Substrates and products: myo-inositol hexakisphosphate + H2O very specific for phytate; products: ? + phosphate [Pseudomonas syringae, Pseudomonas syringae MOK1]
Inhibitors (-): Cd2+ 5 mM, 70% inhibition [Pseudomonas syringae]; Cu2+ 5 mM, 70% inhibition [Pseudomonas syringae]; EDTA 5 mM, 70% inhibition [Pseudomonas syringae]; Mn2+ 5 mM, 70% inhibition [Pseudomonas syringae]
Subunits: x * 45000, SDS-PAGE [Pseudomonas syringae]
Molecular weight: 45000 x * 45000, SDS-PAGE [Pseudomonas syringae]
Temperature optimum: 40 [Pseudomonas syringae]
Names used: MOK1 phytase [Pseudomonas syringae]
KM (mM): 0.38 myo-inositol hexakisphosphate pH 5.5, 40°C [Pseudomonas syringae]
Organism: The enzyme may be a 3-phytase (EC 3.1.3.8), or a 4-phytase (synonym 6-phytase, EC 3.1.3.26). The product of the hydrolysis of myo-inositol hexakisphosphate to 1D-myo-inositol 1,2,4,5,6-pentakisphosphate or alternatively 1D-myo-inositol 1,2,3,5,6-pentakisphosphate has not been identified. []
Temperature Range [°C]: 20 50 20°C: about 30% of maximal activity, 50°C: about 45% of maximal activity [Pseudomonas syringae]
pH Optimum: 5.5 [Pseudomonas syringae]
pH Range: 4.2 6.5 pH 4.2: about 80% of maximal activity, pH 6.5: about 70% of maximal activity [Pseudomonas syringae]

Tomschy, A.; Wyss, M.; Kostrewa, D.; Vogel, K.; Tessier, M.; Hofer, S.; Burgin, H.; Kronenberger, A.; Remy, R.; van Loon, A.P.; Pasamontes, L. Active site residue 297 of Aspergillus niger phytase critically affects the catalytic properties (2000), FEBS Lett., 472, 169-172.
Organisms: Aspergillus niger, Aspergillus niger NRRL 3135, Aspergillus niger T213
Protein: strain NRRL3135. The T213 phytase differs from NRRL 3135 phytase at 12 amino acid residues.S13 in NRRL 3135 and A14 in T213, S30 in NRRL 3135 and T14 in T213, E66 in NRRL 3135 and D66 in T213, D89 in NRRL 3135 and E89 in T213, A106 in NRRL 3135 and V106 in T213, V155 in NRRL 3135 and I155 in T213, K171 in NRRL 3135 and E171 in T213, V236 in NRRL 3135 and A236 in T213, N292 in NRRL 3135 and H292 in T213, Q297 in NRRL 3135 and R297 in T213, S345 in NRRL 3135 and N345 in T213, V438 in NRRL 3135 and I438 in T213. The enzyme may be a 3-phytase (EC 3.1.3.8), or a 4-phytase (synonym 6-phytase, EC 3.1.3.26). The product of the hydrolysis of myo-inositol hexakisphosphate to 1D-myo-inositol 1,2,4,5,6-pentakisphosphate or alternatively 1D-myo-inositol 1,2,3,5,6-pentakisphosphate has not been identified.; The T213 phytase differs from NRRL 3135 phytase at 12 amino acid residues.S13 in NRRL 3135 and A14 in T213, S30 in NRRL 3135 and T14 in T213, E66 in NRRL 3135 and D66 in T213, D89 in NRRL 3135 and E89 in T213, A106 in NRRL 3135 and V106 in T213, V155 in NRRL 3135 and I155 in T213, K171 in NRRL 3135 and E171 in T213, V236 in NRRL 3135 and A236 in T213, N292 in NRRL 3135 and H292 in T213, Q297 in NRRL 3135 and R297 in T213, S345 in NRRL 3135 and N345 in T213, V438 in NRRL 3135 and I438 in T213. The enzyme may be a 3-phytase (EC 3.1.3.8), or a 4-phytase (synonym 6-phytase, EC 3.1.3.26). The product of the hydrolysis of myo-inositol hexakisphosphate to 1D-myo-inositol 1,2,4,5,6-pentakisphosphate or alternatively 1D-myo-inositol 1,2,3,5,6-pentakisphosphate has not been identified. [Aspergillus niger]; strain NRRL3135. The T213 phytase differs from NRRL 3135 phytase at 12 amino acid residues.S13 in NRRL 3135 and A14 in T213, S30 in NRRL 3135 and T14 in T213, E66 in NRRL 3135 and D66 in T213, D89 in NRRL 3135 and E89 in T213, A106 in NRRL 3135 and V106 in T213, V155 in NRRL 3135 and I155 in T213, K171 in NRRL 3135 and E171 in T213, V236 in NRRL 3135 and A236 in T213, N292 in NRRL 3135 and H292 in T213, Q297 in NRRL 3135 and R297 in T213, S345 in NRRL 3135 and N345 in T213, V438 in NRRL 3135 and I438 in T213. The enzyme may be a 3-phytase (EC 3.1.3.8), or a 4-phytase (synonym 6-phytase, EC 3.1.3.26). The product of the hydrolysis of myo-inositol hexakisphosphate to 1D-myo-inositol 1,2,4,5,6-pentakisphosphate or alternatively 1D-myo-inositol 1,2,3,5,6-pentakisphosphate has not been identified. [Aspergillus niger NRRL 3135]; The T213 phytase differs from NRRL 3135 phytase at 12 amino acid residues.S13 in NRRL 3135 and A14 in T213, S30 in NRRL 3135 and T14 in T213, E66 in NRRL 3135 and D66 in T213, D89 in NRRL 3135 and E89 in T213, A106 in NRRL 3135 and V106 in T213, V155 in NRRL 3135 and I155 in T213, K171 in NRRL 3135 and E171 in T213, V236 in NRRL 3135 and A236 in T213, N292 in NRRL 3135 and H292 in T213, Q297 in NRRL 3135 and R297 in T213, S345 in NRRL 3135 and N345 in T213, V438 in NRRL 3135 and I438 in T213. The enzyme may be a 3-phytase (EC 3.1.3.8), or a 4-phytase (synonym 6-phytase, EC 3.1.3.26). The product of the hydrolysis of myo-inositol hexakisphosphate to 1D-myo-inositol 1,2,4,5,6-pentakisphosphate or alternatively 1D-myo-inositol 1,2,3,5,6-pentakisphosphate has not been identified. [Aspergillus niger T213]
Substrates and products: myo-inositol hexakisphosphate + H2O -> ? + phosphate (product release is the rate limiting step of the reaction) [Aspergillus niger, Aspergillus niger NRRL 3135, Aspergillus niger T213]
Variants: E89D (mutant enzyme from strain T213, slight decrease in activity) [Aspergillus niger]; E89D/H292N/R297Q (mutant enzyme from strain T213, about 3fold increase in activity) [Aspergillus niger]; E89D/R297Q (mutant enzyme from strain T213, 2.6fold increase in activity) [Aspergillus niger]; H292N (mutant enzyme from strain T213, as active as wild-type enzyme) [Aspergillus niger]; H292N/R297Q (mutant enzyme from strain T213, about 3fold increase in activity) [Aspergillus niger]; R297Q (mutant enzyme from strain T213, about 3fold increase in activity) [Aspergillus niger]
pH optimum: 5.5 (and a second lower optimum (60% of the activity at pH 5.5) at pH 2.5 for NRRL 3135 phytase. Specific activity for the T213 phytase is 3fold lower than for the NRRL 3135 phytase) [Aspergillus niger]

Tseng, Y.H.; Fang, T.J.; Tseng, S.M. Isolation and characterization of a novel phytase from Penicillium simplicissimum (2000), FEMS Microbiol. Rev., 45, 121-127.
Organisms: Penicillium simplicissimum
Protein: The enzyme may be a 3-phytase (EC 3.1.3.8), or a 4-phytase (synonym 6-phytase, EC 3.1.3.26). The product of the hydrolysis of myo-inositol hexakisphosphate to 1D-myo-inositol 1,2,4,5,6-pentakisphosphate or alternatively 1D-myo-inositol 1,2,3,5,6-pentakisphosphate has not been identified.
Substrates and products: myo-inositol hexakisphosphate + H2O -> ? + phosphate
Inhibitors (-): Fe2+ (strong); Fe3+ (strong); no inhibition by EDTA and PMSF; Zn2+ (strong)
Localisation: extracellular
Post-translational modification: glycoprotein
Subunits: x * 65000, SDS-PAGE
Molecular weight: 65000 Da (x * 65000, SDS-PAGE)
pH optimum: 4
Temperature optimum: 55 °C
pI: 5.8 (isoelectric focusing)

Wang, X.Y.; Meng, F.G.; Zhou, H.M. Unfolding and inactivation during thermal denaturation of an enzyme that exhibits phytase and acid phosphatase activities (2004), Int. J. Biochem. Cell Biol., 36, 447-459.
Organisms: Aspergillus niger
Protein: The enzyme exhibits phytase and acid phosphatase activity. The enzyme may be a 3-phytase (EC 3.1.3.8), or a 4-phytase (synonym 6-phytase, EC 3.1.3.26). The product of the hydrolysis of myo-inositol hexakisphosphate to 1D-myo-inositol 1,2,4,5,6-pentakisphosphate or alternatively 1D-myo-inositol 1,2,3,5,6-pentakisphosphate has not been identified.
Substrates and products: enzyme exhibits phytase and acid phosphatase activity
Thermal stability: 45-50 °C (there are two phases in thermal inactivation: when the temperature is between 45°C and 50°C, the thermal inactivation can be characterized as an irreversible inactivation which has some residual activity and when the temperature is above 55°C the thermal inactivation can be characterized as an irreversible process which has no residual activity); 55 °C (there are two phases in thermal inactivation: when the temperature is between 45°C and 50°C, the thermal inactivation can be characterized as an irreversible inactivation which has some residual activity and when the temperature is above 55°C the thermal inactivation can be characterized as an irreversible process which has no residual activity)

Greiner, R. Purification and characterization of three phytases from germinated lupine seeds (Lupinus albus var. amiga) (2002), J. Agric. Food Chem., 50, 6858-6864.
Organisms: Lupinus albus
Protein: var. amiga. The enzyme may be a 3-phytase (EC 3.1.3.8), or a 4-phytase (synonym 6-phytase, EC 3.1.3.26). The product of the hydrolysis of myo-inositol hexakisphosphate to 1D-myo-inositol 1,2,4,5,6-pentakisphosphate or alternatively 1D-myo-inositol 1,2,3,5,6-pentakisphosphate has not been identified.
Substrates and products: 1-naphthyl phosphate + H2O -> 1-naphthol + phosphate; 2-glycerophosphate + H2O -> glycerate + phosphate; 2-naphthyl phosphate + H2O -> 2-naphthol + phosphate; 4-nitrophenyl phosphate + H2O -> 4-nitrophenol + phosphate; ADP + H2O -> ?; AMP + H2O -> adenosine + phosphate; ATP + H2O -> ?; D-fructose 1,6-diphosphate + H2O -> ?; D-fructose 6-phosphate + H2O -> fructose + phosphate; D-glucose 6-phosphate + H2O -> D-glucose + phosphate; diphosphate + H2O -> 2 phosphate; GTP + H2O -> ?; myo-inositol hexakisphosphate + H2O -> ? + phosphate (hydrolyzes phytate in a stepwise manner); O-phospho-L-serine + H2O -> L-serine + phosphate; pyridoxal phosphate + H2O -> pyridoxal + phosphate
Metals and ions: phytase LP11, LP12 and LP2 are not metalloenzymes
Inhibitors (-): Co2+ (0.1 mM-1 mM, slight inhibition); Cu2+ (0.1 mM-1 mM, strong inhibition); F-; Fe2+ (0.1 mM-1 mM, strong inhibition); Fe3+ (0.1 mM-1 mM, strong inhibition); Mn2+ (0.1 mM-1 mM, slight inhibition); molybdate; Mg2+ and Ca2+ show no effect at 0.1 mM-1 mM; phosphate; vanadate; wolframate; Zn2+ (0.1 mM-1 mM, strong inhibition)
KM: 0.08 mM for myo-inositol hexakisphosphate (pH 5.0, 35°C, phytase LP11); 0.123 mM for 4-nitrophenyl phosphate (pH 5.0, 35°C, phytase LP12); 0.13 mM for myo-inositol hexakisphosphate (pH 5.0, 35°C, phytase LP2); 0.152 mM for 4-nitrophenyl phosphate (pH 5.0, 35°C, phytase LP11); 0.176 mM for 4-nitrophenyl phosphate (pH 5.0, 35°C, phytase LP2); 0.217 mM for GTP (pH 5.0, 35°C, phytase LP2); 0.229 mM for fructose 1,6-diphosphate (pH 5.0, 35°C, phytase LP11); 0.3 mM for myo-inositol hexakisphosphate (pH 5.0, 35°C, phytase LP12); 0.302 mM for D-glucose 6-phosphate (pH 5.0, 35°C, phytase LP2); 0.315 mM for AMP (pH 5.0, 35°C, phytase LP12); 0.319 mM for AMP (pH 5.0, 35°C, phytase LP2); 0.359 mM for D-fructose 1,6-diphosphate (pH 5.0, 35°C, phytase LP2); 0.365 mM for AMP (pH 5.0, 35°C, phytase LP11); 0.398 mM for GTP (pH 5.0, 35°C, phytase LP11); 0.398 mM for ADP (pH 5.0, 35°C, phytase LP12); 0.401 mM for D-glucose 6-phosphate (pH 5.0, 35°C, phytase LP11); 0.403 mM for ADP (pH 5.0, 35°C, phytase LP11); 0.412 mM for ATP (pH 5.0, 35°C, phytase LP12); 0.423 mM for GTP (pH 5.0, 35°C, phytase LP12); 0.445 mM for diphosphate (pH 5.0, 35°C, phytase LP11); 0.451 mM for ADP (pH 5.0, 35°C, phytase LP2); 0.478 mM for D-fructose 6-phosphate (pH 5.0, 35°C, phytase LP11); 0.49-2 mM for 1-naphthyl phosphate (pH 5.0, 35°C, phytase LP2); 0.512 mM for 2-naphthyl phosphate (pH 5.0, 35°C, phytase LP2); 0.516 mM for 1-naphthyl phosphate (pH 5.0, 35°C, phytase LP11); 0.531 mM for ATP (pH 5.0, 35°C, phytase LP11); 0.531 mM for D-fructose 6-phosphate (pH 5.0, 35°C, phytase LP2); 0.596 mM for ATP (pH 5.0, 35°C, phytase LP2); 0.634 mM for D-glucose 6-phosphate (pH 5.0, 35°C, phytase LP12); 0.634 mM for 2-naphthyl phosphate (pH 5.0, 35°C, phytase LP12); 0.653 mM for 2-naphthyl phosphate (pH 5.0, 35°C, phytase LP11); 0.667 mM for 2-glycerophosphate (pH 5.0, 35°C, phytase LP11); 0.676 mM for D-fructose 6-phosphate (pH 5.0, 35°C, phytase LP12); 0.691 mM for diphosphate (pH 5.0, 35°C, phytase LP12); 0.704 mM for 2-glycerophosphate (pH 5.0, 35°C, phytase LP2); 0.718 mM for 1-naphthyl phosphate (pH 5.0, 35°C, phytase LP12); 0.731 mM for D-fructose 1,6-diphosphate (pH 5.0, 35°C, phytase LP12); 0.74 mM for O-phospho-L-serine (pH 5.0, 35°C, phytase LP12); 0.776 mM for pyridoxal phosphate (pH 5.0, 35°C, phytase LP11); 0.8-11 mM for O-phospho-L-serine (pH 5.0, 35°C, phytase LP2); 0.812 mM for diphosphate (pH 5.0, 35°C, phytase LP2); 0.876 mM for pyridoxal phosphate (pH 5.0, 35°C, phytase LP12); 0.881 mM for 2-glycerophosphate (pH 5.0, 35°C, phytase LP12); 0.891 mM for O-phospho-L-serine (pH 5.0, 35°C, phytase LP11); 0.915 mM for pyridoxal phosphate (pH 5.0, 35°C, phytase LP2)
Specific activity: 498 µmol/min/mg (phytase LP2); 539 µmol/min/mg (phytase LP11); 607 µmol/min/mg (phytase LP12)
Source tissue: seedling (4-day-old)
Subunits: monomer (1 * 57000, phytase LP11 and LP12, SDS-PAGE); monomer (1 * 64000, phytase LP2, SDS-PAGE)
Molecular weight: 56000 Da (phytase LP11 and LP12, gel filtration); 57000 Da (1 * 57000, phytase LP11 and LP12, SDS-PAGE); 64000 Da (1 * 64000, phytase LP2, SDS-PAGE); 65000 Da (phytase LP2, gel filtration)
pH optimum: 5 (phytase LP11, LP12 and LP2)
pH range: 3-8 (enzyme is virtually inactive below pH 3.0 and above pH 8.0, phytase LP11, LP12 and LP2)
Temperature optimum: 50 °C (phytase LP11, LP12 and LP2)
Thermal stability: 45 °C (90 min, no significant loss of activity at temperatures up ro, phytase LP11, LP12 and LP2); 50 °C (90 min, 15% loss of activity of phytase, phytase LP11, LP12 and LP2); 60 °C (90 min, 90 min, 79% loss of activity of phytase LP22, 92% loss of activity of phytase LP12 and 85% loss of activity of phytase LP2)
Purification: three phytases LP11, LP12 and LP2

Padmanabhan, U.; Dasgupta, S.; Biswas, B.B.; Dasgupta, D. High affinity association of myo-inositol trisphosphates with phytase and its effect upon the catalytic potential of the enzyme (2001), J. Biol. Chem., 276, 43635-43644.
Organisms: Vigna radiata
Natural substrates and products: additional information; comment, then products: role of phytase in Ca2+ mobilization during germination of mung bean seed via a salvage pathway that involves allosteric activation by myo-inositol triphosphate (not stated)
Substrates and products: role of phytase in Ca2+ mobilization during germination of mung bean seed via a salvage pathway that involves allosteric activation by myo-inositol triphosphate; products: (not stated)
Source tissue: cotyledon

Casey, A.; Walsh, G. Identification and characterization of a phytase of potential commercial interest (2004), J. Biotechnol., 110, 313-322.
Organisms: Rhizopus microsporus var. oligosporus
Protein: ATCC 22959. The enzyme may be a 3-phytase (EC 3.1.3.8), or a 4-phytase (synonym 6-phytase, EC 3.1.3.26). The product of the hydrolysis of myo-inositol hexakisphosphate to 1D-myo-inositol 1,2,4,5,6-pentakisphosphate or alternatively 1D-myo-inositol 1,2,3,5,6-pentakisphosphate has not been identified.
Substrates and products: 1-naphthyl phosphate + H2O -> 1-naphthol + phosphate (89.6% of the activity with myo-inositol hexakisphosphate); 2-naphthyl phosphate + H2O -> 2-naphthol + phosphate (97.1% of the activity with myo-inositol hexakisphosphate); 4-nitrophenyl phosphate + H2O -> 4-nitrophenol + phosphate (59.6% of the activity with myo-inositol hexakisphosphate); ADP + H2O -> ? (14.2% of the activity with myo-inositol hexakisphosphate); AMP + H2O -> adenosine + phosphate (25.0% of the activity with myo-inositol hexakisphosphate); ATP + H2O -> ? (22.3% of the activity with myo-inositol hexakisphosphate); D-glucose 1-phosphate + H2O -> D-glucose + phosphate (92.0% of the activity with myo-inositol hexakisphosphate); glycerol 2-phosphate + H2O -> glycerol + phosphate (85.6% of the activity with myo-inositol hexakisphosphate); myo-inositol hexakisphosphate + H2O -> ? + phosphate; phenyl phosphate + H2O -> phenol + phosphate (89.2% of the activity with myo-inositol hexakisphosphate)
Metals and ions: Cd2+ (activates); Hg2+ (activates); Mg2+ (activates); Zn2+ (activates)
Activators (+): F- (activates)
Inhibitors (-): Ca2+
KM: 0.0104 mM for myo-inositol hexakisphosphate (pH 5.5)
kcat: 51 s-1 for myo-inositol hexakisphosphate (pH 5.5)
Post-translational modification: glycoprotein (contains 30.5% total carbohydrate)
Subunits: monomer (1 * 120000, SDS-PAGE)
Molecular weight: 120000 Da (1 * 120000, SDS-PAGE); 124000 Da (gel filtration)
pH optimum: 5
pH range: 1.8-6 (pH 1.8: about 45% of maximal activity, pH 6.0: about 45% of maximal activity)
Temperature optimum: 65 °C
Temperature range: 37-75 °C (37°C: about 65% of maximal activity, 75°C: about 45% of maximal activity)
Thermal stability: 80 °C (about 25% loss of activity after 1 min, about 50% loss of activity after 2 min, about 65% loss of activity after 3 min)

Jermutus, L.; Tessier, M.; Pasamontes, L.; van Loon, A.P.; Lehmann, M. Structure-based chimeric enzymes as an alternative to directed enzyme evolution: phytase as a test case (2001), J. Biotechnol., 85, 15-24.
Organisms: Aspergillus niger, Aspergillus terreus, Aspergillus terreus 9A-1
Protein: The enzyme may be a 3-phytase (EC 3.1.3.8), or a 4-phytase (synonym 6-phytase, EC 3.1.3.26). The product of the hydrolysis of myo-inositol hexakisphosphate to 1D-myo-inositol 1,2,4,5,6-pentakisphosphate or alternatively 1D-myo-inositol 1,2,3,5,6-pentakisphosphate has not been identified. [Aspergillus niger, Aspergillus terreus, Aspergillus terreus 9A-1]
Variants: A68S/A72E/A73E/S77N (t1/2 at 49°C decreases from 53 min for the wild-type enzyme to 20 min for the mutant enzyme) [Aspergillus terreus]; E41A/D42G (t1/2 at 49°C increases from 53 min for the wild-type enzyme to 76 min for the mutant enzyme) [Aspergillus terreus]; H61E (t1/2 at 49°C increases from 53 min for the wild-type enzyme to 54 min for the mutant enzyme) [Aspergillus terreus]; replacement of one alpha-helix on the surface of the Aspergillus terreus phytase by the corresponding stretch of Aspergillus niger phytase results in an enzyme with improved thermostability and unaltered enzymatic activity. The thermostability of this hybrid protein is very similar to that of Aspergillus niger phytase, although the fusion protein contains only a 31 amino acid stretch of the more stable parent enzyme [Aspergillus terreus]
pH optimum: 4.5 [Aspergillus terreus]
Thermal stability: replacement of one alpha-helix on the surface of the Aspergillus terreus phytase by the corresponding stretch of Aspergillus niger phytase results in an enzyme with improved thermostability and unaltered enzymatic activity. The thermostability of this hybrid protein is very similar to that of Aspergillus niger phytase, although the fusion protein contains only a 31 amino acid stretch of the more stable parent enzyme [Aspergillus terreus]; 49 °C (t1/2: 138 min, wild-type enzyme) [Aspergillus niger]; 49 °C (t1/2: 53 min, wild-type enzyme) [Aspergillus terreus]
Cloning: expression of mutant enzymes in Aspergillus niger [Aspergillus terreus]

Xiang, T.; Liu, Q.; Deacon, A.M.; Koshy, M.; Kriksunov, I.A.; Lei, X.G.; Hao, Q.; Thiel, D.J. Crystal structure of a heat-resilient phytase from Aspergillus fumigatus, carrying a phosphorylated histidine (2004), J. Mol. Biol., 339, 437-445.
Organisms: Aspergillus fumigatus
Protein: The enzyme may be a 3-phytase (EC 3.1.3.8), or a 4-phytase (synonym 6-phytase, EC 3.1.3.26). The product of the hydrolysis of myo-inositol hexakisphosphate to 1D-myo-inositol 1,2,4,5,6-pentakisphosphate or alternatively 1D-myo-inositol 1,2,3,5,6-pentakisphosphate has not been identified.
Post-translational modification: glycoprotein (six predicted N-glycosylation sites are observed to be glycosylated from the experimental electron density)
Crystal structure: hanging-drop vapour diffusion method at 22°C, crystal structure determined at 1.5 A resolution. The crystal structure clearly shows a partially occupied phosphohistidine residue, the transient reaction intermediate of the enzyme, at the active site

Choi, Y.M.; Suh, H.J.; Kim, J.M. Purification and properties of extracellular phytase from Bacillus sp. KHU-10 (2001), J. Protein Chem., 20, 287-292.
Organisms: Bacillus sp. (in: Bacteria), Bacillus sp. (in: Bacteria) KHU-10
Protein: The enzyme may be a 3-phytase (EC 3.1.3.8), or a 4-phytase (synonym 6-phytase, EC 3.1.3.26). The product of the hydrolysis of myo-inositol hexakisphosphate to 1D-myo-inositol 1,2,4,5,6-pentakisphosphate or alternatively 1D-myo-inositol 1,2,3,5,6-pentakisphosphate has not been identified. [Bacillus sp. (in: Bacteria), Bacillus sp. (in: Bacteria) KHU-10]
Substrates and products: no activity with 4-nitrophenyl phosphate, beta-glycerophosphate, glucose 6-phosphate, sodium glycerophosphate, AMP, ADP and ATP [Bacillus sp. (in: Bacteria), Bacillus sp. (in: Bacteria) KHU-10]; myo-inositol hexakisphosphate + H2O -> ? + phosphate (very specific for, no activity on other phosphate esters) [Bacillus sp. (in: Bacteria), Bacillus sp. (in: Bacteria) KHU-10]
Inhibitors (-): Ba2+ [Bacillus sp. (in: Bacteria)]; Cd2+ [Bacillus sp. (in: Bacteria)]; Co2+ [Bacillus sp. (in: Bacteria)]; Cr3+ [Bacillus sp. (in: Bacteria)]; Cu2+ [Bacillus sp. (in: Bacteria)]; EDTA (1 mM, 94% inhibition) [Bacillus sp. (in: Bacteria)]; Hg2+ [Bacillus sp. (in: Bacteria)]; Mn2+ [Bacillus sp. (in: Bacteria)]
KM: 0.05 mM for myo-inositol hexakisphosphate (pH 7.0) [Bacillus sp. (in: Bacteria)]
kcat: 26.6 s-1 for myo-inositol hexakisphosphate (pH 7.0) [Bacillus sp. (in: Bacteria)]
Specific activity: 36 µmol/min/mg [Bacillus sp. (in: Bacteria)]
Localisation: extracellular [Bacillus sp. (in: Bacteria)]
Source tissue: cell culture (phytase increases markedly at the late stationary phase) [Bacillus sp. (in: Bacteria)]
Subunits: monomer (1 * 44000, SDS-PAGE) [Bacillus sp. (in: Bacteria)]
Molecular weight: 44000 Da (1 * 44000, SDS-PAGE) [Bacillus sp. (in: Bacteria)]; 46000 Da (gel filtration) [Bacillus sp. (in: Bacteria)]
pH optimum: 6-9.5 (in presence of 10 mM CaCl2) [Bacillus sp. (in: Bacteria)]; 6.5-8.5 (without Ca2+) [Bacillus sp. (in: Bacteria)]
pH range: 5-10 (pH 5.0: about 50% of maximal activity, pH 10.0: about 80% of maximal activity, presence of 10 mM CaCl2) [Bacillus sp. (in: Bacteria)]
Temperature optimum: 40 °C (without Ca2+) [Bacillus sp. (in: Bacteria)]; 60 °C (in presence of 10 mM CaCl2) [Bacillus sp. (in: Bacteria)]
Temperature range: 30-80 °C (30°C: about 40% of maximal activity, 80°C: about 55% of maximal activity, presence of 10 mM CaCl2) [Bacillus sp. (in: Bacteria)]
pI: 6.8 (isoelectric focusing) [Bacillus sp. (in: Bacteria)]
Thermal stability: 60 °C (10 min, in presence of 10 mM CaCl2, stable up to) [Bacillus sp. (in: Bacteria)]; 70 °C (10 min, in presence of 10 mM CaCl2, 35% loss of activity) [Bacillus sp. (in: Bacteria)]; 80 °C (10 min, in presence of 10 mM CaCl2, 50% loss of activity) [Bacillus sp. (in: Bacteria)]
Stability: CaCl2 increases pH-stability and thermal stability [Bacillus sp. (in: Bacteria)]

Andriotis, V.M.; Ross, J.D. Isolation and characterisation of phytase from dormant Corylus avellana seeds (2003), Phytochemistry, 64, 689-699.
Organisms: Corylus avellana
Protein: The enzyme may be a 3-phytase (EC 3.1.3.8), or a 4-phytase (synonym 6-phytase, EC 3.1.3.26). The product of the hydrolysis of myo-inositol hexakisphosphate to 1D-myo-inositol 1,2,4,5,6-pentakisphosphate or alternatively 1D-myo-inositol 1,2,3,5,6-pentakisphosphate has not been identified.
Substrates and products: 1-naphthyl phosphate + H2O -> 1-naphthol + phosphate (130% of the activity with myo-inositol hexakisphosphate); 4-nitrophenyl phosphate + H2O -> 4-nitrophenol + phosphate (101% of the activity with myo-inositol hexakisphosphate); 5'-ATP + H2O -> ? (250% of the activity with myo-inositol hexakisphosphate); D-fructose 1,6-diphosphate + H2O -> ? (146% of the activity with myo-inositol hexakisphosphate); D-glucose 6-phosphate + H2O -> D-glucose + phosphate (78.5% of the activity with myo-inositol hexakisphosphate); D-ribose 5-phosphate + H2O -> D-ribose + phosphate (50% of the activity with myo-inositol hexakisphosphate); diphosphate + H2O -> 2 phosphate (438.5% of the activity with myo-inositol hexakisphosphate); myo-inositol hexakisphosphate + H2O -> ? + phosphate (step-wise hydrolysis of myo-inositol hexakisphosphate)
Inhibitors (-): CuSO4 (2.5 mM, 70% inhibition); F- (1 mM, 49% inhibition. 2.5 mM, 61% inhibition); Fe3+ (2.5 mM, 68% inhibition); MgCl2 (2.5 mM, 20% inhibition); MnCl2 (2.5 mM, 17% inhibition); Na2MoO4 (2.5 mM, 87% inhibition); Na3VO4 (0.1 m, 79% inhibition. 2.5 mM, 90% inhibition); ZnSO4 (2.5 mM, 59% inhibition)
Ki: 0.205 mM for F-
KM: 0.16 mM for myo-inositol hexakisphosphate (pH 5.0); 0.55 mM for 5'-ATP; 1.1 mM for D-fructose 1,6-diphosphate; 1.2 mM for D-ribose 5-phosphate; 1.6 mM for 1-naphthyl phosphate; 2.2 mM for 4-nitrophenyl phosphate (pH 5.6); 2.3 mM for D-glucose 6-phosphate; 2.4 mM for phosphate
Specific activity: 6.56 µmol/min/mg
Source tissue: cotyledon (of dormant seed); seed (dormant)
Post-translational modification: glycoprotein
Subunits: monomer (1 * 71000, SDS-PAGE)
Molecular weight: 71000 Da (1 * 71000, SDS-PAGE); 72000 Da (gel filtration)
pH optimum: 5
pH range: 3.5-6.5 (50% of maximal activity at pH 3.5 and pH 6.5)